Kinetic measurements of one enzymatic reaction
Saccharomyces cerevisiae: phosphoglycerate kinase (EC 2.7.2.3), PGK1 (P00560). Source: The arsonomethyl analogue of 3-phosphoglycerate (PMID 6615422).
  - forward direction; rate law Michaelis-Menten; pH 8.5, 22 °C; concentration((2RS)-4-Arsono-2-hydroxybutanoate) 0.002 to 0.03 M, kcat/Km((2RS)-4-Arsono-2-hydroxybutanoate) 20 M^-1 s^-1, Km((2RS)-4-Arsono-2-hydroxybutanoate) 0.0061 M, concentration(unknown compound) 0.00016 to 0.02 mg/ml, concentration(ATP) 0.006 M, kcat 0.12 s^-1

Reaction: ATP + (2RS)-4-Arsono-2-hydroxybutanoate <-> ADP + (2RS)-4-Arsono-2-hydroxybutanoyl phosphate (SABIO-RK)